Reaction: ATP + 4-Hydroxybenzoate <=> Diphosphate + 4-Hydroxybenzoyl-adenylate
KEGG reaction R11608

[Equation]
ATP + 4-Hydroxybenzoate <=> Diphosphate + 4-Hydroxybenzoyl-adenylate

[Compounds]
* ATP (C00002, C10H16N5O13P3)
* Diphosphate (C00013, H4P2O7)
* 4-Hydroxybenzoate (C00156, C7H6O3)
* 4-Hydroxybenzoyl-adenylate (C21497, C17H18N5O9P)

[Enzymes]
* 4-hydroxybenzoate adenylyltransferase FadD22 (EC 6.2.1.50)

[Orthologs]
* 4-hydroxybenzoate adenylyltransferase (fadD22, K12424)

[Comment]
* the first step of the two-step reaction (see R11872, R11608+R11873)

[Cross-references]
* RHEA: 46695
